A compound

Properties:
  Formula: C15H18O3
  Exact mass: 246.1256
  Mol weight: 246.30

Classification:
  Phytochemical compounds > Terpenoids > Sesquiterpenoids (C15) > Pseudoguaianolide

Name of this compound: Aromaticin
KEGG compound C09300

Cross-references:
  CAS: 5945-42-6
  PubChem: 11491
  ChEBI: 69335
  KNApSAcK: C00003218
  J-GLOBAL: J15.471G
